L-valine biosynthesis in Pelodictyon phaeoclathratiforme (strain DSM 5477 / BU-1)

Class: Amino-acid biosynthesis

Sub-pathway: L-valine from pyruvate
Step 2 of 4: Ketol-acid reductoisomerase (NADP(+)), gene ilvC (Ppha_2172), UniProt B4SDK7, EC 1.1.1.86
  (2R)-2,3-dihydroxy-3-methylbutanoate + NADP(+) = (2S)-2-acetolactate + NADPH + H(+) [RHEA:22068]
  (2R,3R)-2,3-dihydroxy-3-methylpentanoate + NADP(+) = (S)-2-ethyl-2-hydroxy-3-oxobutanoate + NADPH + H(+) [RHEA:13493]
  Cofactors: Mg(2+)
  Function: Involved in the biosynthesis of branched-chain amino acids (BCAA). Catalyzes an alkyl-migration followed by a ketol-acid reduction of (S)-2-acetolactate (S2AL) to yield (R)-2,3-dihydroxy-isovalerate. In the isomerase reaction, S2AL is rearranged via a Mg-dependent methyl migration to produce 3-hydroxy-3-methyl-2-ketobutyrate (HMKB). In the reductase reaction, this 2-ketoacid undergoes a metal-dependent reduction by NADPH to yield (R)-2,3-dihydroxy-isovalerate.
  Evidence for the pathway: by sequence model
Step 3 of 4: Dihydroxy-acid dehydratase, gene ilvD (Ppha_2167), UniProt B4SDK2, EC 4.2.1.9
  (2R)-2,3-dihydroxy-3-methylbutanoate => 3-methyl-2-oxobutanoate + H2O [RHEA:24809]
  (2R,3R)-2,3-dihydroxy-3-methylpentanoate => (S)-3-methyl-2-oxopentanoate + H2O [RHEA:27694]
  Cofactors: [2Fe-2S] cluster, Mg(2+)
  Function: Functions in the biosynthesis of branched-chain amino acids. Catalyzes the dehydration of (2R,3R)-2,3-dihydroxy-3-methylpentanoate (2,3-dihydroxy-3-methylvalerate) into 2-oxo-3-methylpentanoate (2-oxo-3-methylvalerate) and of (2R)-2,3-dihydroxy-3-methylbutanoate (2,3-dihydroxyisovalerate) into 2-oxo-3-methylbutanoate (2-oxoisovalerate), the penultimate precursor to L-isoleucine and L-valine, respectively.
  Evidence for the pathway: by sequence model
